(B) Fatty Acid Elongation, Desaturation, and Export From Plastid
Acyl-Lipid Metabolism. Yonghua Li-Beisson, et al. Arabidopsis Book. 2010;8:e0133. PMC3244904, Figure 1

(B) Fatty Acid Elongation, Desaturation, and Export From Plastid. C16:0 fatty acids produced by the pathways shown in can enter three possible reactions. First, they can be elongated by an additional cycle of fatty acid synthesis. In these cases, KAS Il is used during the conversion of 16:0 to 18:0. Alternatively, C16:0 can enter the prokaryotic glycerolipid pathway as shown in . Finally, 16:0-ACP can be hydrolyzed by FATB thioesterase to release free fatty acids that are exported from the plastid. Most 18:0-ACP produced by elongation is desaturated by the stearoyl-ACP desaturase. The resulting 18:1-ACP can either enter the prokaryotic glycerolipid pathway () or be hydrolyzed by FATA for export from the plastid.Abbreviations: ABCAT, ABC acyl transporter; ACBP acyl-CoA binding protein; ACP acyl carrier protein; FAS, fatty acid synthase; FATA (B), fatty acyl thioesterase A (B); KAS, ketoacyl-ACP synthase; LACS, long-chain acyl-CoA synthetase; SAD, stearoyl-ACP desaturase.For additional details on genes involved in these reactions, please see http://aralip.plantbiology.msu.edu/pathways/fatty_acid_elongation_desaturation_export_from_plastid.

Candidate Homo sapiens genes, from OCR of the figure and alias matching: ACSL1, FAS, DBI
